Organism: Homo sapiens
Source: scConnect, family

Members (3):
1. FSHR, LHCGR, TSHR

Category: Glycoprotein hormone receptors